MNXR131926: glucose-6-phosphate dehydrogenase (NADP(+))

Reaction: 6-phospho-D-glucono-1,5-lactone + deamino-NADPH = D-glucose 6-phosphate + Nicotinamide hypoxanthine dinucleotide phosphate
Not balanced or not checked.
Compounds:
- 6-phospho-D-glucono-1,5-lactone (MNXM1104491; chebi:57955), C6H9O9P, charge -2, SMILES O=C1O[C@H](COP(=O)([O-])[O-])[C@@H](O)[C@H](O)[C@H]1O
- deamino-NADPH (MNXM167613; sabiorkM:28667)
- D-glucose 6-phosphate (MNXM1364111; chebi:61548), C6H11O9P, charge -2, SMILES O=P([O-])([O-])OC[C@H]1OC(O)[C@H](O)[C@@H](O)[C@@H]1O
- Nicotinamide hypoxanthine dinucleotide phosphate (MNXM163869; sabiorkM:26368)
EC numbers: 1.1.1.49 (glucose-6-phosphate dehydrogenase (NADP(+)))

The same reaction in each source database:
- SABIO-RK 13299: Glucose 6-phosphate + Nicotinamide hypoxanthine dinucleotide phosphate = H+ + 6-Phospho-D-glucono-1,5-lactone + deamino-NADPH
